Organism: Methylobacterium radiotolerans (strain ATCC 27329 / DSM 1819 / JCM 2831 / NBRC 15690 / NCIMB 10815 / 0-1)

Sub-pathway: malonyl-CoA from acetyl-CoA
Step 1 of 1: Acetyl-coenzyme A carboxylase carboxyl transferase subunit beta, gene accD (Mrad2831_3381), UniProt B1LSQ7, EC 2.1.3.15
  N(6)-carboxybiotinyl-L-lysyl-[protein] + acetyl-CoA = N(6)-biotinyl-L-lysyl-[protein] + malonyl-CoA [RHEA:54728]
  Location: Cytoplasm
  Evidence for the pathway: by sequence model

Pathway: malonyl-CoA biosynthesis (lipid metabolism) in Methylobacterium radiotolerans (strain ATCC 27329 / DSM 1819 / JCM 2831 / NBRC 15690 / NCIMB 10815 / 0-1).
